Ortholog: 1'-carboxy-chondrochloren decarboxylase
KEGG ortholog K27855
Symbol: cndG
EC: 4.1.1.129
